a 4,5-saturated-(3E)-enoyl-CoA (cpd41447) in ModelSEED biochemistry

formula C26H37N7O17P3RS, charge -4; SMILES *C/C=C/CC(=O)SCCNC(=O)CCNC(=O)[C@H](O)C(C)(C)COP(=O)([O-])OP(=O)([O-])OC[C@H]1O[C@@H](n2cnc3c(N)ncnc32)[C@H](O)[C@@H]1OP(=O)([O-])[O-]

Synonyms: 4,5-saturated-(3E)-enoyl-CoA(4-)

ChEBI 85493

Formed in:
- NADPH + H+ + trans,trans-2,3,4,5-Tetradehydroacyl-CoA <=> NADP + a 4,5-saturated-(3E)-enoyl-CoA (rxn52181)
- NADPH + H+ + 2-trans-4-cis-dienoyl-CoAs <=> NADP + a 4,5-saturated-(3E)-enoyl-CoA (rxn55146)